Organism: Homo sapiens
Source: CORUM
Cell line: HEK293 cells
Purification: anti tag coimmunoprecipitation; fluorescent resonance energy transfer
Reference: PMID 23994616

Subunits (2):
- ADORA2A (adenosine A2a receptor): Adenosine receptor A2a
- GAS2L2 (growth arrest specific 2 like 2): GAS2-like protein 2

Complex: ADORA2-GAS2L2 complex
GAS2L2 is a new effector that controls the action of ADORA2 by modulating its ability to regulate the G alpha s-mediated cAMP contents.
Functions: G protein-coupled adenosine receptor signaling pathway; G protein-coupled receptor activity; plasma membrane; G protein-coupled receptor signaling pathway; cAMP-mediated signaling; G protein-coupled purinergic nucleotide receptor signaling pathway
